N,N',N''-triacetylchitotriono-1,5-lactone (cpd38357) in ModelSEED biochemistry

formula C24H39N3O16, charge 0; SMILES CC(=O)N[C@H]1[C@H](O[C@H]2[C@H](O)[C@@H](NC(C)=O)C(=O)O[C@@H]2CO)O[C@H](CO)[C@@H](O[C@@H]2O[C@H](CO)[C@@H](O)[C@H](O)[C@H]2NC(C)=O)[C@@H]1O; InChIKey YCSSMHRQBYJXHJ-XUQOLGQRSA-N

ChEBI 143144

Formed in:
- O2 + chitotriose => H2O2 + N,N',N''-triacetylchitotriono-1,5-lactone (rxn54683)
Consumed in:
- H2O + N,N',N''-triacetylchitotriono-1,5-lactone <=> H+ + N,N',N''-triacetylchitotrionate (rxn54686)